MNXR168513: reaction in the MetaNetX namespace

Reaction: a fatty acyl-CoA + heptadecasphing-4-enine = CoA + N-tetracosenoyl-heptadecasphing-4-enine
Not balanced or not checked.
Compounds:
- a fatty acyl-CoA (MNXM1371183; chebi:77636), C22H31N7O17P3S*, charge -4, SMILES [*]C(=O)SCCNC(=O)CCNC(=O)[C@H](O)C(C)(C)COP(=O)([O-])OP(=O)([O-])OC[C@H]1O[C@@H](N2C=NC3=C2N=CN=C3N)[C@H](O)[C@@H]1OP(=O)([O-])[O-]
- heptadecasphing-4-enine (MNXM45087; chebi:74166), C17H36NO2, charge 1, SMILES CCCCCCCCCCCC/C=C/[C@@H](O)[C@@H]([NH3+])CO
- CoA (MNXM727276; chebi:57287), C21H32N7O16P3S, charge -4, SMILES CC(C)(COP(=O)([O-])OP(=O)([O-])OC[C@H]1O[C@@H](N2C=NC3=C2N=CN=C3N)[C@H](O)[C@@H]1OP(=O)([O-])[O-])[C@@H](O)C(=O)NCCC(=O)NCCS
- N-tetracosenoyl-heptadecasphing-4-enine (MNXM728999; chebi:74185), C18H34NO3*, charge 0, SMILES [*]C(=O)N[C@@H](CO)[C@H](O)/C=C/CCCCCCCCCCCC

The same reaction in each source database:
- Rhea 44424: heptadecasphing-4-enine + a fatty acyl-CoA = N-acyl-heptadecasphing-4-enine + CoA + H(+)
